Urea degradation in Leptothrix cholodnii (strain ATCC 51168 / LMG 8142 / SP-6) (Leptothrix discophora (strain SP-6))

Class: Nitrogen metabolism

Sub-pathway: CO(2) and NH(3) from urea (urease route)
Step 1 of 1: Urease subunit gamma, gene ureA (Lcho_1079), UniProt B1Y3V4, EC 3.5.1.5
  urea + 2 H2O + H(+) = hydrogencarbonate + 2 NH4(+) [RHEA:20557]
  Location: Cytoplasm
  Evidence for the pathway: by sequence model
Step 1 of 1: Urease subunit beta, gene ureB (Lcho_1077), UniProt B1Y3V2, EC 3.5.1.5
  urea + 2 H2O + H(+) = hydrogencarbonate + 2 NH4(+) [RHEA:20557]
  Location: Cytoplasm
  Evidence for the pathway: by sequence model
Step 1 of 1: Urease subunit alpha, gene ureC (Lcho_1076), UniProt B1Y3V1, EC 3.5.1.5
  urea + 2 H2O + H(+) = hydrogencarbonate + 2 NH4(+) [RHEA:20557]
  Cofactors: Ni cation
  Location: Cytoplasm
  Evidence for the pathway: by sequence model
